A lipid-related gene of Homo sapiens (LIPID MAPS Proteome Database).

Summary: The protein encoded by this gene is a multi-pass membrane protein. It contains a conserved N-terminal Niemann-Pick C1 (NPC1) domain and a putative sterol-sensing domain (SSD) which includes a YQRL motif functioning as a plasma membrane to trans-Golgi network transport signal in other proteins. This protein takes up free cholesterol into cells through vesicular endocytosis and plays a critical role in the absorption of intestinal cholesterol. It also has the ability to transport alpha-tocopherol (vitamin E). The drug ezetimibe targets this protein and inhibits the absorption of intestinal cholesterol and alpha-tocopherol. In addition, this protein may play a critical role in regulating lipid metabolism. Polymorphic variations in this gene are associated with plasma total cholesterol and low-density lipoprotein cholesterol (LDL-C) levels and coronary heart disease (CHD) risk. Alternatively spliced transcript variants encoding different isoforms have been found for this gene. [provided by RefSeq, Oct 2009]
Function: Plays a major role in cholesterol homeostasis. Is critical for the uptake of cholesterol across the plasma membrane of the intestinal enterocyte. Is the direct molecular target of ezetimibe, a drug that inhibits cholesterol absorption. Lack of activity leads to multiple lipid transport defects. The protein may have a function in the transport of multiple lipids and their homeostasis, and may play a critical role in regulating lipid metabolism. Acts as a negative regulator of NPC2 and down- regulates its expression and secretion by inhibiting its maturation and accelerating its degradation.
Induction: Expression is decreased in Caco-2 cells upon PPARD activation.
Ptm: Highly glycosylated.
Similarity: Belongs to the patched family.
Similarity: Contains 1 SSD (sterol-sensing) domain.
Subcellular Location: Apical cell membrane ; Multi-pass membrane protein {ECO
Subunit: Interacts with RAB11A, MYO5B and RAB11FIP2. Interaction with RAB11A, MYO5B and RAB11FIP2 is required for proper transport to the plasma membrane upon cholesterol depletion. Interacts with NPC2.
Tissue Specificity: Widely expressed. Expressed in liver. Also expressed in small intestine, pancreas, kidney, lung, pancreas, spleen, heart, gall bladder, brain, testis, stomach and muscle. {ECO
KEGG pathways: Fat digestion and absorption
Reactome pathways: Trafficking of dietary sterols
GO function: drug binding (IEA); hedgehog receptor activity (IEA); myosin V binding (IPI); Rab GTPase binding (IPI)
GO process: cholesterol biosynthetic process (IMP); cholesterol transport (IMP); intestinal cholesterol absorption (IMP); lipoprotein metabolic process (IMP); response to drug (IEA); small molecule metabolic process (TAS); sterol transport (TAS)
GO component: brush border membrane (IEA); cytoplasmic vesicle (IEA); integral component of membrane (IDA); plasma membrane (TAS)
Domains: Patched; Sterol-sensing domain

The entry described above is NPC1L1, NPC1-like 1 (Homo sapiens).